Organism: Homo sapiens

Regulation collected from pathway and interaction resources:
AKT1 (RAC-alpha serine/threonine-protein kinase) acts on [this gene product] [NetworKIN, PhosphoSite, REACH, RLIMS-P, Sparser, iPTMnet; PMID 17570479, 22315412, 28099152, 29562639]
AKT3 (RAC-gamma serine/threonine-protein kinase) acts on [this gene product] [PhosphoSite, REACH; PMID 28099152]
Signalling regulators without a cited paper, each acts on [this gene product]: PRKACA [PhosphoSite]
ETS1 (Protein C-ets-1) induces transcription of [this gene product] [PAZAR, TRRUST, DoRothEA confidence A; PMID 24582497]
FOXP3 (Forkhead box protein P3) regulates transcription of [this gene product] [HTRIdb; PMID 20554955]
Small molecules without a cited paper, each acts on [this gene product]: 36314 [CancerDrugsDB]
Phosphorylation at Thr207 by PRKACA [PhosphoSite]; AKT3 [PhosphoSite]
Phosphorylation at Ser209 by AKT1 [KEA, PhosphoSite, REACH, RLIMS-P, Sparser; PMID 17570479, 22315412, 28099152, 29562639]; AKT3 [PhosphoSite, REACH; PMID 28099152]

Intercellular roles and location: intracellular

Target: EMSY
Identifier: Q7Z589
Protein name: BRCA2-interacting transcriptional repressor EMSY